Pyruvate metabolism

Organism: Cryptosporidium parvum Iowa II
Source: Library of Apicomplexan Metabolic Pathways (LAMP)

The Cryptosporidia pathway of Pyruvate metabolism differs from the pathway of Plasmodium falciparum and Toxoplasma gondii in many aspects. The main differences between Cryptosporidia and Toxoplasma are the absence of pyruvate dehydrogenase complex and the inability to synthesise alanine from pyruvate, which is also absent in Plasmodium species. The pathway of pyruvate metabolism in Cryptosporidia has four separate components.
- Pyruvate oxidation into acetyl-CoA – In most eukaryotes, this oxidation is catalysed by the multi-protein pyruvate dehydrogenase complex localised generally to mitochondria and to apicoplast in Plasmodium and Coccidian species. This complex is absent in Cryptosporidia as is the relic plastid apicoplast. Some eukaryotes that lack mitochondria and pyruvate dehydrogenase complex possess oxygen -sensitive pyruvate:ferredoxin oxidoreductase (PFO). Alternatively, pyruvate:NADP(+) oxidoreductase is present in Cryptosporidium species and Euglena gracilis
. The enzyme of E. gracilis possess a mitochondrial transit peptide followed by an N-terminal PFO domain and C-terminal NADPH-cytochrome P450 reductase (CPR) domain. This suggests that this enzyme localises to mitochondria in the facultative anaerobe. In Cryptosporidium parvum, the mitochondrial transit peptide is absent, whereas the fused PFO and CPR domains are present [1]. The expression of the entire fusion protein was observed in C. parvum sporozoites and the protein localises to cytosol rather than the mitosome [2]. - Anaplerotic (filling up) reactions – As the intermediates of citrate cycle are used up in biosynthetic reactions, oxaloacetate will be used up and need to be replenished. The enzymes PEP carboxykinase (both Toxoplasma and Plasmodium), PEP carboxylase (Plasmodium and Cryptosporidia) and pyruvate carboxylase (Toxoplasma) catalyse synthesis of oxaloacetate. Of these, the first two do not require energy source as they break energy rich phosphoenolpyruvate, whereas last enzyme require energy in the form of ATP. Although TCA cycle is only present in Cryptosporidium muris and absent in C. parvum and Cryptosporidium hominis, the oxaloacetate synthesised can be converted to malate with the action of malate dehydrogenase. Malate dehydrogenase is present in Plasmodium, Toxoplasma and Cryptosporidium species. The enzyme, malate dehydrogenase (decarboxylating) is only present in Cryptosporidia and absent in other Apicomplexa and decarboxylates malate to pyruvate. All these enzymatic activities were characterised in the C. parvum oocysts previously [3].
- Acetyl-CoA synthase and acetyltransferases - Acetyl-CoA synthase, acetate-CoA ligase, acetoacetyl-CoA reductase and peptide alpha-N-acetyltransferase are the other enzymes of this pathway present in Toxoplasma, Plasmodium and Cryptosporidium species. The enzyme acetyl-CoA C-acetyltransferase is present in first two and missing in the gene models of Cryptosporidium species
- Fermentation reactions – The genes coding for the enzymes pyruvate decarboxylase, bifunctional aldehyde/alcohol dehydrogenase and alcohol dehydrogenase are present in Cryptosporidia genomes and absent in other apicomplexan genomes.

Sources and fates of metabolites:
- substrate Phosphoenolpyruvate, from Glycolysis
- product Malate, used in Host
- substrate Pyruvate, from Glycolysis
- product Ethanol, used in Host
- substrate Acetyl-CoA, from Fatty acid elongation in the cytosol, Fatty acid elongation in the ER

Enzymes:
- Alcohol dehydrogenase; EC Number: 1.1.1.1; Gene id: cgd8_1700
- Bifunctional alcohol dehydrogenase/ aldehyde dehydrogenase; EC Number: 1.1.1.1; 1.2.1.3; Gene id: cgd8_1720
- 3-hydroxybutyryl-CoA dehydrogenase; EC Number: 1.1.1.35; Gene id: cgd3_330
- Acetoacetyl-CoA reductase; EC Number: 1.1.1.36; Gene id: cgd4_2270
- Malate dehydrogenase; EC Number: 1.1.1.37; Gene id: cgd7_470
- Malate dehydrogenase(oxaloacetate-decarboxylating); EC Number: 1.1.1.40; Gene id: cgd5_750
- Pyruvate dehydrogenase (NADP(+)); EC Number: 1.2.1.51; Gene id: cgd4_690
- Peptide a-N-acetyltransferase; EC Number: 2.3.1.88; Gene id: cgd1_2660
- Peptide a-N-acetyltransferase; EC Number: 2.3.1.88; Gene id: cgd5_3090
- Pyruvate carboxylase; EC Number: 4.1.1.1; Gene id: cgd7_3120
- Phosphoenolpyruvate carboxylase; EC Number: 4.1.1.31; Gene id: cgd5_70
- Acetate-CoA ligase/Acetyl-CoA synthetase; EC Number: 6.2.1.1; 6.2.1.13; Gene id: cgd1_3710
